Organism: Homo sapiens

Complexes listed under this subunit:
1. KRIT1 x2, [this subunit] x2 [PDB; PDB:3u7d]

Subunit: HEG1